One subsystem of Curated model of A. baumannii ATCC 19606 (BioModels MODEL2406250008), a genome-scale metabolic model of Acinetobacter baumannii ATCC 19606 = CIP 70.34 = JCM 6841: 1 reaction and 24 genes.

1. oxidation of hexadecenoic acid, EC 6.2.1.3, 1.3.99.-, 1.3.99.3, 1.3.99.13, 4.2.1.17, 1.1.1.35, 2.3.1.16, 2.3.1.9, 1.3.99.7
   (9Z)-Hexadecenoic acid + 8 CoA + 7 FAD + 7 NAD+ + ATP → 8 Acetyl-CoA + 7 FADH2 + 7 NADH + AMP + Diphosphate  (cytoplasm)
   Genes: PROKKA_00477 and (PROKKA_03590 or PROKKA_02492 or PROKKA_00821) and PROKKA_02218 and (PROKKA_03336 or PROKKA_00914) and (PROKKA_02348 or PROKKA_01590 or PROKKA_03335) and (PROKKA_00996 or PROKKA_00568 or PROKKA_03338 or PROKKA_03672 or PROKKA_03728 or PROKKA_03089 or PROKKA_01638 or PROKKA_02023 or PROKKA_03742 or PROKKA_03721 or PROKKA_03671 or PROKKA_00204 or PROKKA_00821 or PROKKA_00997) and PROKKA_00822

Subsystem: Fatty acid metabolism (hexadecenoic acid